Lesiczka2024 - Genome-scale metabolic model of Rickettsia helvetica (BioModels MODEL2404170002): Glutathione metabolism
Organism: Rickettsia helvetica
4 reactions and 7 genes.
The model assigns no subsystems; reactions are grouped by the KEGG pathway of their KEGG reaction, so a group may be only a fragment of its pathway.

- Cys Gly + H2O -> L-Cysteine + Glycine in the cytosol. Alanyl aminopeptidase (cys-gly) (EC 3.4.11.1, 3.4.11.2, 3.4.11.23, 3.4.13.-, 3.4.13.18), encoded by Ir9_Rh_00400 or Ir9_Rh_00750 or Ir9_Rh_01459.
- Isocitrate + Nicotinamide adenine dinucleotide phosphate <-> 2-Oxoglutarate + CO2 + Nicotinamide adenine dinucleotide phosphate - reduced in the cytosol. Isocitrate dehydrogenase (NADP) (EC 1.1.1.42), encoded by Ir9_Rh_00937.
- Oxidized glutathione + H+ + Nicotinamide adenine dinucleotide phosphate - reduced <-> 2 Reduced glutathione + Nicotinamide adenine dinucleotide phosphate in the cytosol. Glutathione oxidoreductase (EC 1.8.1.7), encoded by Ir9_Rh_00848.
- 2 Reduced glutathione + Hydrogen peroxide -> Oxidized glutathione + 2 H2O in the cytosol. Glutathione peridoxase (EC 1.11.1.9), encoded by Ir9_Rh_00269 or Ir9_Rh_01051.